UBE2V2 (ubiquitin-conjugating enzyme E2 variant 2)
Signalling relations curated in SPIKE. Organism: Homo sapiens.

- Member of: UBE2N-UBE2V2 (complex); UBC13-UBE2V2 (complex)
- Upstream: SHPRH activates (+) the regulation of PCNA by UBE2N-UBE2V2 by physical interaction, acting on UBE2V2 [Unk 2006, PMID 17108083]
- Interacts with: SIAH1 (Y2H) [PMID 19549727]; MOB4 (IP) [PMID 16169070]; XIAP (Y2H) [PMID 19549727]; RNF144B (Y2H) [PMID 19549727]; IGSF21 (Y2H) [PMID 16169070, 17145710]; UBE2N (Y2H) [PMID 17145710]; SUV39H2 (IP) [PMID 16169070]; ZNRF1 (Y2H) [PMID 19549727]; TRAF6 (Y2H) [PMID 17145710, 17353931]; LRIF1 (Y2H) [PMID 16169070]; EIF1B (Y2H) [PMID 17145710]; FRS2 (Y2H) [PMID 19549727]; DZIP3 (Y2H) [PMID 19549727]; RIF1 (Y2H) [PMID 17145710]; BAP1 (Y2H) [PMID 19549727]; ZMYND10 [PMID 11473255]; TRIM5 (Y2H) [PMID 19549727]; QTRT1 (Y2H) [PMID 19549727]; MKRN3 (Y2H) [PMID 19549727]